C4b-Proteins (cpd22492) in ModelSEED biochemistry

Synonyms: complement component protein C4b

MetaCyc C4b-Proteins

Formed in:
- C4-Proteins <=> C4a-Proteins + C4b-Proteins (rxn18080, EC 3.4.21.104)
- H2O + C4-Proteins <=> C4a-Proteins + C4b-Proteins (rxn41651, EC 3.4.21.104, 3.4.21.42)
Consumed in:
- H2O + C4b-Proteins <=> C4c-Proteins + C4d-Proteins (rxn18096, EC 3.4.21.45)